N(7)-methylguanine-tRNA biosynthesis in Oceanobacillus iheyensis (strain DSM 14371 / CIP 107618 / JCM 11309 / KCTC 3954 / HTE831)

Class: tRNA modification

Member: tRNA (guanine-N(7)-)-methyltransferase, gene trmB (OB2294), UniProt Q8EP25, EC 2.1.1.33
  guanosine(46) in tRNA + S-adenosyl-L-methionine = N(7)-methylguanosine(46) in tRNA + S-adenosyl-L-homocysteine [RHEA:42708]
  Function: Catalyzes the formation of N(7)-methylguanine at position 46 (m7G46) in tRNA.
  Evidence for the pathway: by sequence model
